Pathway: L-histidine biosynthesis
Organism: Lysinibacillus sphaericus (strain C3-41)

Class: Amino-acid biosynthesis

Sub-pathway: L-histidine from 5-phospho-alpha-D-ribose 1-diphosphate
Step 1 of 9: ATP phosphoribosyltransferase, gene hisG (Bsph_0439), UniProt B1HVP7, EC 2.4.2.17
  1-(5-phospho-beta-D-ribosyl)-ATP + diphosphate = 5-phospho-alpha-D-ribose 1-diphosphate + ATP [RHEA:18473]
  Location: Cytoplasm
  Evidence for the pathway: by sequence model
Step 1 of 9: ATP phosphoribosyltransferase regulatory subunit, gene hisZ (Bsph_0438), UniProt B1HVP6
  Location: Cytoplasm
  Function: Required for the first step of histidine biosynthesis. May allow the feedback regulation of ATP phosphoribosyltransferase activity by histidine.
  Evidence for the pathway: by sequence model
Step 5 of 9: Imidazole glycerol phosphate synthase subunit HisF, gene hisF (Bsph_0443), UniProt B1HVQ1, EC 4.3.2.10
  5-[(5-phospho-1-deoxy-D-ribulos-1-ylimino)methylamino]-1-(5-phospho-beta-D-ribosyl)imidazole-4-carboxamide + L-glutamine = D-erythro-1-(imidazol-4-yl)glycerol 3-phosphate + 5-amino-1-(5-phospho-beta-D-ribosyl)imidazole-4-carboxamide + L-glutamate + H(+) [RHEA:24793]
  Location: Cytoplasm
  Evidence for the pathway: by sequence model
Step 7 of 9: Histidinol-phosphate aminotransferase, gene hisC (Bsph_1963), UniProt B1HTD4, EC 2.6.1.9
  L-histidinol phosphate + 2-oxoglutarate = 3-(imidazol-4-yl)-2-oxopropyl phosphate + L-glutamate [RHEA:23744]
  Cofactors: pyridoxal 5'-phosphate
  Evidence for the pathway: by sequence model
